C2c-C2c:*-*:C1a+C2c+C6a-C1a+C2c+C6a; C2c-C2c:*-*:C1b+C2c+C6a-C1b+C2c+C6a
KEGG reaction class RC03405 (atom-type changes at the reaction centre, the different atoms and the matched atoms)

Substrate-product pairs:
- (Z)-But-2-ene-1,2,3-tricarboxylate / 2-Methyl-trans-aconitate

Reactions:
- 2-Methyl-trans-aconitate <=> (Z)-But-2-ene-1,2,3-tricarboxylate (R11264)
